Arrestin
Organism: Homo sapiens
Source: UniProt family, family

Members (10):
- ARR3, ARRB1, ARRB2, ARRDC1, ARRDC2, ARRDC3, ARRDC4, ARRDC5, SAG, TXNIP